Reaction: 1,2-Diacyl-sn-glycerol(16:0/16:1(9Z)) (MNXM1091511) + Phosphatidylcholine(18:1(9Z)/16:0) (MNXM1093763) = 1-18:1(9Z)-2-lysophosphatidylcholine (MNXM1091652) + Triacylglycerol (16:0/16:1(9Z)/16:0) (MNXM1094176)
Not balanced or not checked.
Compounds:
- 1,2-Diacyl-sn-glycerol(16:0/16:1(9Z)) (MNXM1091511; biggM:12dgr1601619Z)
- Phosphatidylcholine(18:1(9Z)/16:0) (MNXM1093763; biggM:pc1819Z160)
- 1-18:1(9Z)-2-lysophosphatidylcholine (MNXM1091652; biggM:1agpc181)
- Triacylglycerol (16:0/16:1(9Z)/16:0) (MNXM1094176; biggM:tag1601619Z160)

The same reaction in each source database:
- BiGG: 1-18:1(9Z)-2-lysophosphatidylcholine + Triacylglycerol (16:0/16:1(9Z)/16:0) = 1,2-Diacyl-sn-glycerol(16:0/16:1(9Z)) + Phosphatidylcholine(18:1(9Z)/16:0)

Names: Phospholipid: diacylglycerol acyltransferase (16:0/16:1(9Z)/16:0)

Source identifiers: BiGG PLDAGAT_PALM_HDE_PALM_PC_5_c
MetaNetX MNXR162016
